PHB: innate immunity interactions
Curated in InnateDB. Organism: Homo sapiens.

- EEB physically associates with PHB (physical association). anti bait coimmunoprecipitation, epithelial cell, prostate gland, PMID 24457600
- RNF2 (RING1B) physically associates with PHB (physical association). coimmunoprecipitation, epithelial cell, prostate gland, PMID 24457600
- SUZ12 physically associates with PHB (physical association). anti bait coimmunoprecipitation, epithelial cell, prostate gland, PMID 24457600